vicianin bioactivation

Organisms with evidence: Vicia sativa subsp. nigra, Prunus serotina
Source: MetaCyc

Identifier: PWY-7093
Pathway class: Cyanogenic Glucoside Degradation
Linked pathways: mandelonitrile -> amygdalin and prunasin degradation
Expected taxonomic range: Euphyllophyta
Expected taxonomic range: Euphyllophyta

Reaction steps:
1. H2O + R-vicianin => vicianose + (R)-mandelonitrile (EC 3.2.1.119; VICIANIN-BETA-GLUCOSIDASE-RXN)
   enzyme: vicianin hydrolase, gene not recorded; inhibited by Hg2+, D-glucono-1,5-lactone, castanospermine, Cu2+, Ag2+, p-chloromercuriphenylsulfonate
   enzyme: vicianin hydrolase [Vicia sativa], encoded by VH (A2SY66)
2. (R)-mandelonitrile => hydrogen cyanide + benzaldehyde (EC 4.1.2.10; MANDELONITRILE-LYASE-RXN)
   enzyme: mandelonitrile lyase, gene not recorded; inhibited by 4-hydroxybenzyl alcohol, benzoate, benzyl alcohol
   enzyme: (R)-mandelonitrile lyase, gene not recorded (protein (R)-mandelonitrile lyase subunit); inhibited by diethylpyrocarbonate
   enzyme: mandelonitrile lyase [Prunus serotina], encoded by MDL1

Genes (2): VH, MDL1
